phenol 2-monooxygenase (NADPH)
Rhea reaction RHEA:17061

Enzyme classification: EC 1.14.13.7, phenol 2-monooxygenase (NADPH)
Equation: phenol + NADPH + O2 + H(+) = catechol + NADP(+) + H2O
Left side:
- phenol: CHEBI:15882; formula C6H6O, charge 0; SMILES Oc1ccccc1
- NADPH [NADPH(4−)]: CHEBI:57783; formula C21H26N7O17P3, charge -4; SMILES NC(=O)C1=CN([C@@H]2O[C@H](COP(=O)([O-])OP(=O)([O-])OC[C@H]3O[C@@H](n4cnc5c(N)ncnc54)[C@H](OP(=O)([O-])[O-])[C@@H]3O)[C@@H](O)[C@H]2O)C=CC1
- O2 [dioxygen]: CHEBI:15379; formula O2, charge 0; SMILES O=O
- H(+) [hydron]: CHEBI:15378; formula H, charge 1; SMILES [H+]
Right side:
- catechol: CHEBI:18135; formula C6H6O2, charge 0; SMILES Oc1ccccc1O
- NADP(+) [NADP(3−)]: CHEBI:58349; formula C21H25N7O17P3, charge -3; SMILES NC(=O)c1ccc[n+]([C@@H]2O[C@H](COP(=O)([O-])OP(=O)([O-])OC[C@H]3O[C@@H](n4cnc5c(N)ncnc54)[C@H](OP(=O)([O-])[O-])[C@@H]3O)[C@@H](O)[C@H]2O)c1
- H2O [water]: CHEBI:15377; formula H2O, charge 0; SMILES O
Reaction SMILES (left to right): OC1=CC=CC=C1.NC(=O)C1=CN([C@@H]2O[C@H](COP(=O)([O-])OP(=O)([O-])OC[C@H]3O[C@@H](N4C=NC5=C4N=CN=C5N)[C@H](OP(=O)([O-])[O-])[C@@H]3O)[C@@H](O)[C@H]2O)C=CC1.O=O.[H+]>>OC1=C(O)C=CC=C1.NC(=O)C1=CC=C[N+]([C@@H]2O[C@H](COP(=O)([O-])OP(=O)([O-])OC[C@H]3O[C@@H](N4C=NC5=C4N=CN=C5N)[C@H](OP(=O)([O-])[O-])[C@@H]3O)[C@@H](O)[C@H]2O)=C1.[H]O[H]
Status: approved, chemically balanced.
Gene Ontology function: GO:0018662 phenol 2-monooxygenase activity
Cross-references: MetaCyc PHENOL-2-MONOOXYGENASE-RXN; KEGG R00815

Enzymes curated in Swiss-Prot (4 proteins, 4 organisms):
- Cutaneotrichosporon cutaneum (Yeast) (Trichosporon cutaneum): Phenol hydroxylase (P15245; experimental; PMID:11591156, PMID:1429434, PMID:17425111, PMID:2022646, PMID:3203745, PMID:4146224, PMID:7851397, PMID:7858421)
- Acinetobacter pittii (strain PHEA-2): mphP, Phenol hydroxylase P5 protein (Q7WTJ2; by similarity)
- Pseudomonas sp. (strain EST1001): pheA, Phenol 2-monooxygenase (P31020)
- Ralstonia pickettii (Burkholderia pickettii): tbuD, Phenol 2-monooxygenase (Q01551)

Literature: PMID:810352, PMID:4146224, PMID:9634698
